Caption: The mechanism behind the excellent performance in photosynthesis of H2O2 by TPT-alkynyl-AQ. (A and B) The formation pathways for free charges generation in previous works and this work. (C) Illustration of the pathway for electron transfer and storage.
Paper: Spontaneous exciton dissociation in organic photocatalyst under ambient conditions for highly efficient synthesis of hydrogen peroxide. Huijie Yan, et al. Proc Natl Acad Sci U S A. 2022 May 31;119(22):e2202913119. PMC9295752, F1
Pathway figure: Spontaneous exciton dissociation in organic photocatalyst under ambient conditions for highly efficient synthesis of hydrogen peroxide
